# glycogen biosynthesis locus of Bacillus subtilis (PUL0058)

Experimentally studied polysaccharide utilization locus (dbCAN-PUL).
Substrate: glycogen
Direction: biosynthesis
Organism: Bacillus subtilis
Genome: Z25795.1, 463-8375
Loci: glgBCDAP
Evidence: enzyme activity assay
PMID: 8145641
CAZyme families: CBM48|GH13_9,GT35,GT5
Paper: Glycogen in Bacillus subtilis: molecular characterization of an operon encoding enzymes involved in glycogen biosynthesis and degradation. 8145641, Mol Microbiol. 1994 Jan;11(1):203-18. doi: 10.1111/j.1365-2958.1994.tb00301.x.

Although it has never been reported that Bacillus subtilis is capable of accumulating glycogen, we have isolated a region from the chromosome of B. subtilis containing a glycogen operon. The operon is located directly downstream from trnB, which maps at 275 degrees on the B. subtilis chromosome. It encodes five polypeptides with extensive similarity to enzymes involved in glycogen and starch metabolism in both prokaryotes and eukaryotes. The operon is presumably expressed by an E sigma E-controlled promoter, which was previously identified downstream from trnB. We have observed glycogen biosynthesis in B. subtilis exclusively on media containing carbon sources that allow efficient sporulation. Sporulation-independent synthesis of glycogen occurred after integration of an E sigma A controlled promoter upstream of the operon.

Genes in order:

glgB, 464-2347 (+): CAZyme, CBM48 + GH13_9
glgC, 2344-3486 (+): ADP-glucose pyrophosphorylase
glgD, 3510-4541 (+): protein with similarity to ADP-glucose pyrophosphorylase
glgA, 4538-5992 (+): CAZyme, GT5
glgP, 5979-8375 (+): CAZyme, GT35